EC 1.1.1.145: 3beta-hydroxy-DELTA5-steroid dehydrogenase (BRENDA) (part 9 of 9)
Reaction: a 3beta-hydroxy-DELTA5-steroid + NAD+ = a 3-oxo-DELTA5-steroid + NADH + H+

Names used (continued):
- type 2 3beta-hydroxysteroid dehydrogenase; Homo sapiens [Thomas 2002b]
- type 2 3beta-hydroxysteroid dehydrogenase/isomerase; Homo sapiens [Thomas 2005]

KM (mM):
- 0.00008 pregnenolone 3betaHSD I; Mus musculus [Clarke 1993]
- 0.00014 dehydroepiandrosterone 3betaHSD I; Mus musculus [Clarke 1993]
- 0.00016 androstanediol 3betaHSD I; Mus musculus [Clarke 1993]
- 0.00046 androstanediol 3betaHSD III; Mus musculus [Clarke 1993]
- 0.00049 dehydroepiandrosterone 3betaHSD III; Mus musculus [Clarke 1993]
- 0.00103 pregnenolone 3betaHSD III; Mus musculus [Clarke 1993]
- 0.0055 stanolone 3betaHSD I; Mus musculus [Clarke 1993]
- 0.0068 stanolone 3betaHSD III; Mus musculus [Clarke 1993]

References:
[Clarke 1993] Clarke, T.R.; Bain, P.A.; Sha, L.; Payne, A.H. Enzyme characteristics of two distinct forms of mouse 3beta-hydroxysteroid dehydrogenase/DELTA5-DELTA4-isomerase complementary deoxyribonucleic acids expressed in COS-1 cells (1993), Endocrinology, 132, 1971-1976.
[Thomas 2002b] Thomas, J.L.; Mason, J.I.; Brandt, S.; Spencer, B.R., Jr.; Norris, W. Structure/function relationships responsible for the kinetic differences between human type 1 and type 2 3beta-hydroxysteroid dehydrogenase and for the catalysis of the type 1 activity (2002), J. Biol. Chem., 277, 42795-42801.
[Thomas 2005] Thomas, J.L.; Boswell, E.L.; Scaccia, L.A.; Pletnev, V.; Umland, T.C. Identification of key amino acids responsible for the substantially higher affinities of human type 1 3beta-hydroxysteroid dehydrogenase/isomerase (3b-HSD1) for substrates, coenzymes, and inhibitors relative to human 3b-HSD2 (2005), J. Biol. Chem., 280, 21321-21328.